Organism: Homo sapiens

Receptors in cell-cell communication lists:
PTGER1 (Prostaglandin E2 receptor EP1 subtype): listed by CellPhoneDB v5; Signaling by Prostaglandin; ligand-receptor
PTGER2 (Prostaglandin E2 receptor EP2 subtype): listed by CellPhoneDB v5; Signaling by Prostaglandin; ligand-receptor
PTGER3 (Prostaglandin E2 receptor EP3 subtype): listed by CellPhoneDB v5; Signaling by Prostaglandin; ligand-receptor
PTGER4 (Prostaglandin E2 receptor EP4 subtype): listed by CellPhoneDB v5; Signaling by Prostaglandin; ligand-receptor

Ligand: ProstaglandinE2 (made or released through PTGES)